Relations of Homo sapiens EIF2S2P2 in Comparative Toxicogenomics Database, through Pathway Commons

EIF2S2P2 is affected by benzo[a]pyrene [PMID 32234424].